Candidate Homo sapiens genes, from OCR of the figure and alias matching: MAPK9, MAPK8, PIK3R4, MAPK3, PIK3R6, MAPK10, MAPK1, PIK3CA, MSMP, AKT2, MAP2K1, MMP14, MAP2K2, SP1, PIK3CG, PIK3R5, AKT3, PIK3CB, PIK3CD, AKT1, PIK3R3

Caption: Proposed signaling regulation of MT1-MMP and Sp1 in prostate cancer cell lines. (A) Invasive prostate cancer PC-3N and PC-3 cells express high levels of MT1-MMP, which is dependent on Sp1 transcriptional regulation. Inhibition of constitutively active PI3K or JNK pathways, both pharmacologically and genetically, decreases MT1-MMP and Sp1 expression. The exact mechanisms of these pathways in regulating Sp1 are not known. (B) DU-145 prostate cancer cells express lower levels of MT1-MMP compared to PC-3 and PC-3N cells, which is also dependent on Sp1 transcriptional regulation. Inhibition of constitutively active ERK, both pharmacologically and genetically, reduces MT1-MMP expression. This model indicates that varying levels of MT1-MMP in prostate cancer cell lines are regulated through the differential activation of signaling pathways and Sp1. The model suggests that AKT and JNK pathways mediate a more invasive phenotype than the ERK pathway through increased modulation of MT1-MMP expression.
Paper: Membrane-Type 1 Matrix Metalloproteinase Is Regulated by Sp1 through the Differential Activation of AKT, JNK, and ERK Pathways in Human Prostate Tumor Cells. Isis C Sroka, et al. Neoplasia. 2007 May;9(5):406-417. PMC1877982, F6
Pathway figure: Proposed signaling regulation of MT1-MMP and Sp1 in prostate cancer cell lines
